Kinetic measurements of one enzymatic reaction
Methanocaldococcus jannaschii: enzyme, sepS (Q59054), pscS (Q59072). Source: Aminoacylation of tRNA with phosphoserine for synthesis of cysteinyl-tRNA(Cys) (PMID 18425141).
  - forward direction

Reaction: Sep-tRNA(Cys) + SepRS-SepCysS complex <-> Enzyme-ligand complex (SABIO-RK)